Organism: Arabidopsis thaliana
Source: PlantRegMap (part 2 of 2)

- AT3G21480, BRCT domain-containing DNA repair protein: ChIP-seq (seedling)
- AT3G21805, ncRNA: ChIP-seq (seedling)
- AT3G22150, Tetratricopeptide repeat (TPR)-like superfamily protein: ChIP-seq (seedling)
- POP2 (AT3G22200), Pyridoxal phosphate (PLP)-dependent transferases superfamily protein: ChIP-seq (seedling)
- AT3G22723, uncharacterized protein: ChIP-seq (seedling)
- Tic22-III (AT3G23710), Tic22-like family protein: ChIP-seq (seedling)
- AT3G23750, Leucine-rich repeat protein kinase family protein: ChIP-seq (seedling)
- AT3G24615, ncRNA: ChIP-seq (seedling)
- AT3G25460, F-box and associated interaction domains-containing protein: ChIP-seq (seedling)
- AT3G25580, Thioredoxin superfamily protein: ChIP-seq (seedling)
- AT3G25855, Copper transport protein family: ChIP-seq (seedling)
- AT3G26115, Pyridoxal-5'-phosphate-dependent enzyme family protein: ChIP-seq (seedling)
- CYP71B36 (AT3G26320), cytochrome P450, family 71, subfamily B, polypeptide 36: ChIP-seq (seedling)
- ERF1-3 (AT3G26618), eukaryotic release factor 1-3: ChIP-seq (seedling)
- ARP2 (AT3G27000), actin related protein 2: ChIP-seq (seedling)
- AT3G27340, Myb domain protein: ChIP-seq (seedling)
- AT3G28620, Zinc finger, C3HC4 type (RING finger) family protein: ChIP-seq (seedling)
- TES (AT3G43210), ATP binding microtubule motor family protein: ChIP-seq (seedling)
- AT3G44020, thylakoid lumenal P17.1 protein: ChIP-seq (seedling)
- AT3G44100, MD-2-related lipid recognition domain-containing protein: ChIP-seq (seedling)
- RPP13 (AT3G46530), NB-ARC domain-containing disease resistance protein: ChIP-seq (seedling)
- ASN1 (AT3G47340), glutamine-dependent asparagine synthase 1: ChIP-seq (seedling)
- ABCA3 (AT3G47740), ABC2 homolog 2: ChIP-seq (seedling)
- EMB2423 (AT3G48470), embryo defective 2423: ChIP-seq (seedling)
- AT3G48820, Glycosyltransferase family 29 (sialyltransferase) family protein: ChIP-seq (seedling)
- AT3G50825, ncRNA: ChIP-seq (seedling)
- F3H (AT3G51240), flavanone 3-hydroxylase: ChIP-seq (seedling)
- AT3G51450, Calcium-dependent phosphotriesterase superfamily protein: ChIP-seq (seedling)
- DGAT2 (AT3G51520), diacylglycerol acyltransferase family: ChIP-seq (seedling)
- CAX3 (AT3G51860), cation exchanger 3: ChIP-seq (seedling)
- AT3G52240, transcriptional regulator ATRX: ChIP-seq (seedling)
- AT3G52670, miscRNA: ChIP-seq (seedling)
- AT3G53075, D-galactoside/L-rhamnose binding SUEL lectin protein: ChIP-seq (seedling)
- AT3G53380, Concanavalin A-like lectin protein kinase family protein: ChIP-seq (seedling)
- AT3G54085, Yos1-like protein: ChIP-seq (seedling)
- AT3G55160, thyroid adenoma-associated-like protein: ChIP-seq (seedling)
- SAP130a (AT3G55200), Cleavage and polyadenylation specificity factor (CPSF) A subunit protein: ChIP-seq (seedling)
- SAP130b (AT3G55220), Cleavage and polyadenylation specificity factor (CPSF) A subunit protein: ChIP-seq (seedling)
- AT3G55290, NAD(P)-binding Rossmann-fold superfamily protein: ChIP-seq (seedling)
- AT3G55310, NAD(P)-binding Rossmann-fold superfamily protein: ChIP-seq (seedling)
- AT3G55600, Membrane fusion protein Use1: ChIP-seq (seedling)
- AT3G55640, Mitochondrial substrate carrier family protein: ChIP-seq (seedling)
- AT3G55780, Glycosyl hydrolase superfamily protein: ChIP-seq (seedling)
- ALPHA-SNAP2 (AT3G56190), alpha-soluble NSF attachment protein 2: ChIP-seq (seedling)
- AT3G56210, ARM repeat superfamily protein: ChIP-seq (seedling)
- AT3G56460, GroES-like zinc-binding alcohol dehydrogenase family protein: ChIP-seq (seedling)
- AT3G56760, Protein kinase superfamily protein: ChIP-seq (seedling)
- AT3G56890, F-box associated ubiquitination effector family protein: ChIP-seq (seedling)
- PSRP5 (AT3G56910), plastid-specific 50S ribosomal protein 5: ChIP-seq (seedling)
- AT3G56920, DHHC-type zinc finger family protein: ChIP-seq (seedling)
- AT3G57157, ncRNA: ChIP-seq (seedling)
- AT3G57280, Transmembrane proteins 14C: ChIP-seq (seedling)
- AT3G57350, Nucleoporin interacting component (Nup93/Nic96-like) family protein: ChIP-seq (seedling)
- AT3G57720, Protein kinase superfamily protein: ChIP-seq (seedling)
- AT3G58193, ncRNA: ChIP-seq (seedling)
- RTM3 (AT3G58350), RESTRICTED TEV MOVEMENT 3: ChIP-seq (seedling)
- AT3G59450, Calcium-binding EF-hand family protein: ChIP-seq (seedling)
- AT3G60897: ChIP-seq (seedling)
- AT3G61410, U-box kinase family protein: ChIP-seq (seedling)
- AT4G00234, mechanosensitive ion channel-like protein: ChIP-seq (seedling)
- AT4G00560, NAD(P)-binding Rossmann-fold superfamily protein: ChIP-seq (seedling)
- AT4G01350, Cysteine/Histidine-rich C1 domain family protein: ChIP-seq (seedling)
- AT4G01570, Tetratricopeptide repeat (TPR)-like superfamily protein: ChIP-seq (seedling)
- AT4G01995, beta-carotene isomerase D27: ChIP-seq (seedling)
- AT4G02100, Heat shock protein DnaJ with tetratricopeptide repeat-containing protein: ChIP-seq (seedling)
- AT4G02425, LYR motif protein: ChIP-seq (seedling)
- AT4G03935, ncRNA: ChIP-seq (seedling)
- AT4G05040, ankyrin repeat family protein: ChIP-seq (seedling)
- AT4G05475, RNI-like superfamily protein: ChIP-seq (seedling)
- TOC75-IV (AT4G09080), Outer membrane OMP85 family protein: ChIP-seq (seedling)
- CRK31 (AT4G11470), cysteine-rich RLK (RECEPTOR-like protein kinase) 31: ChIP-seq (seedling)
- AT4G12210, RING/U-box superfamily protein: ChIP-seq (seedling)
- CLE44 (AT4G13195), CLAVATA3/ESR-RELATED 44: ChIP-seq (seedling)
- AT4G13620, Integrase-type DNA-binding superfamily protein: ChIP-seq (seedling)
- AT4G13960, F-box/RNI-like superfamily protein: ChIP-seq (seedling)
- IAA14 (AT4G14550), indole-3-acetic acid inducible 14: ChIP-seq (seedling)
- TCX2 (AT4G14770), TESMIN/TSO1-like CXC 2: ChIP-seq (seedling)
- AT4G15240, glycosyltransferase (DUF604): ChIP-seq (seedling)
- SNOR37-2 (AT4G15258), ncRNA: ChIP-seq (seedling)
- AT4G16710, glycosyltransferase family protein 28: ChIP-seq (seedling)
- RLM3 (AT4G16990), disease resistance protein (TIR-NBS class): ChIP-seq (seedling)
- AT4G18720, Transcription factor IIS protein: ChIP-seq (seedling)
- AT4G19440, Tetratricopeptide repeat (TPR)-like superfamily protein: ChIP-seq (seedling)
- CYCT1;2 (AT4G19560), Cyclin family protein: ChIP-seq (seedling)
- AT4G20030, RNA-binding (RRM/RBD/RNP motifs) family protein: ChIP-seq (seedling)
- AT4G20690, uncharacterized protein: ChIP-seq (seedling)
- AT4G20720, dentin sialophosphoprotein-like protein: ChIP-seq (seedling)
- EMB2271 (AT4G21130), Transducin/WD40 repeat-like superfamily protein: ChIP-seq (seedling)
- FBS2 (AT4G21510), F-box family protein: ChIP-seq (seedling)
- AT4G21870, HSP20-like chaperones superfamily protein: ChIP-seq (seedling)
- AT4G22305, alpha/beta-Hydrolases superfamily protein: ChIP-seq (seedling)
- AT4G22810, Putative AT-hook DNA-binding family protein: ChIP-seq (seedling)
- EP1 (AT4G23170), receptor-like protein kinase-related family protein: ChIP-seq (seedling)
- WRKY29 (AT4G23550), WRKY family transcription factor: ChIP-seq (seedling)
- DIR6 (AT4G23690), Disease resistance-responsive (dirigent-like protein) family protein: ChIP-seq (seedling)
- WRKY53 (AT4G23810), WRKY family transcription factor: ChIP-seq (seedling)
- AT4G23820, Pectin lyase-like superfamily protein: ChIP-seq (seedling)
- ACBP3 (AT4G24230), acyl-CoA-binding domain 3: ChIP-seq (seedling)
- AT4G24970, Histidine kinase-, DNA gyrase B-, and HSP90-like ATPase family protein: ChIP-seq (seedling)
- ATGP4 (AT4G24990), Ubiquitin family protein: ChIP-seq (seedling)
- CBF2 (AT4G25470), C-repeat/DRE binding factor 2: ChIP-seq (seedling)
- DREB1A (AT4G25480), dehydration response element B1A: ChIP-seq (seedling)
- PEP (AT4G26000), RNA-binding KH domain-containing protein: ChIP-seq (seedling)
- FBA5 (AT4G26530), Aldolase superfamily protein: ChIP-seq (seedling)
- AT4G26580, RING/U-box superfamily protein: ChIP-seq (seedling)
- AT4G26582, ncRNA: ChIP-seq (seedling)
- AT4G26660, kinesin-like protein: ChIP-seq (seedling)
- AT4G26795, ncRNA: ChIP-seq (seedling)
- AT4G27415, uncharacterized protein: ChIP-seq (seedling)
- AT4G28005, NADH dehydrogenase ubiquinone 1 alpha subcomplex subunit: ChIP-seq (seedling)
- EXPB3 (AT4G28250), expansin B3: ChIP-seq (seedling)
- EMB2757 (AT4G29860), Transducin/WD40 repeat-like superfamily protein: ChIP-seq (seedling)
- ORC5 (AT4G29910), origin recognition complex protein 5: ChIP-seq (seedling)
- SIP3 (AT4G30960), SOS3-interacting protein 3: ChIP-seq (seedling)
- AT4G31050, Biotin/lipoate A/B protein ligase family: ChIP-seq (seedling)
- AT4G31210, DNA topoisomerase, type IA, core: ChIP-seq (seedling)
- UTr7 (AT4G31600), UDP-N-acetylglucosamine (UAA) transporter family: ChIP-seq (seedling)
- REM1 (AT4G31610), Transcriptional factor B3 family protein: ChIP-seq (seedling)
- AT4G31740, Sec1/munc18-like (SM) proteins superfamily: ChIP-seq (seedling)
- AT4G32430, Pentatricopeptide repeat (PPR) superfamily protein: ChIP-seq (seedling)
- AT4G33280, AP2/B3-like transcriptional factor family protein: ChIP-seq (seedling)
- AT4G33420, Peroxidase superfamily protein: ChIP-seq (seedling)
- AT4G33740, myb-like protein X: ChIP-seq (seedling)
- KCS16 (AT4G34250), 3-ketoacyl-CoA synthase 16: ChIP-seq (seedling)
- AT4G34270, TIP41-like family protein: ChIP-seq (seedling)
- AT4G34660, SH3 domain-containing protein: ChIP-seq (seedling)
- AGF1 (AT4G35390), AT-hook protein of GA feedback 1: ChIP-seq (seedling)
- MLH3 (AT4G35520), MUTL protein homolog 3: ChIP-seq (seedling)
- AT4G35610, zinc finger (C2H2 type) family protein: ChIP-seq (seedling)
- DAZ3 (AT4G35700), zinc finger (C2H2 type) family protein: ChIP-seq (seedling)
- D2HGDH (AT4G36400), FAD-linked oxidases family protein: ChIP-seq (seedling)
- AT4G37022, uncharacterized protein: ChIP-seq (seedling)
- CYCB1;1 (AT4G37490), CYCLIN B1;1: ChIP-seq (seedling)
- AT4G39361, ncRNA: ChIP-seq (seedling)
- MAN6 (AT5G01930), Glycosyl hydrolase superfamily protein: ChIP-seq (seedling)
- PRT6 (AT5G02310), proteolysis 6: ChIP-seq (seedling)
- AT5G02650, uncharacterized protein: ChIP-seq (seedling)
- AT5G02860, Pentatricopeptide repeat (PPR) superfamily protein: ChIP-seq (seedling)
- TRM28 (AT5G03670), histone-lysine N-methyltransferase SETD1B-like protein: ChIP-seq (seedling)
- EMB175 (AT5G03800), Pentatricopeptide repeat (PPR) superfamily protein: ChIP-seq (seedling)
- BHLH101 (AT5G04150), basic helix-loop-helix (bHLH) DNA-binding superfamily protein: ChIP-seq (seedling)
- BIOF (AT5G04620), biotin F: ChIP-seq (seedling)
- AT5G04790, uncharacterized protein: ChIP-seq (seedling)
- AT5G04885, Glycosyl hydrolase family protein: ChIP-seq (seedling)
- ABO6 (AT5G04895), DEA(D/H)-box RNA helicase family protein: ChIP-seq (seedling)
- AT5G05200, Protein kinase superfamily protein: ChIP-seq (seedling)
- AT5G05435, ncRNA: ChIP-seq (seedling)
- AT5G05830, RING/FYVE/PHD zinc finger superfamily protein: ChIP-seq (seedling)
- AT5G05900, UDP-Glycosyltransferase superfamily protein: ChIP-seq (seedling)
- AT5G06350, ARM repeat superfamily protein: ChIP-seq (seedling)
- AT5G06580, FAD-linked oxidases family protein: ChIP-seq (seedling)
- AT5G06610, lipase (DUF620): ChIP-seq (seedling)
- AT5G07600, Oleosin family protein: ChIP-seq (seedling)
- DGK1 (AT5G07920), diacylglycerol kinase1: ChIP-seq (seedling)
- AT5G08050, wiskott-aldrich syndrome family protein, putative (DUF1118): ChIP-seq (seedling)
- AT5G08090, uncharacterized protein: ChIP-seq (seedling)
- EMB1873 (AT5G08170), porphyromonas-type peptidyl-arginine deiminase family protein: ChIP-seq (seedling)
- AT5G08670, ATP synthase alpha/beta family protein: ChIP-seq (seedling)
- AT5G09755, tRNA-Glu: ChIP-seq (seedling)
- AT5G10460, Haloacid dehalogenase-like hydrolase (HAD) superfamily protein: ChIP-seq (seedling)
- EMP1 (AT5G10840), Endomembrane protein 70 protein family: ChIP-seq (seedling)
- AT5G10910, mraW methylase family protein: ChIP-seq (seedling)
- UAP56b (AT5G11200), DEAD/DEAH box RNA helicase family protein: ChIP-seq (seedling)
- HY5 (AT5G11260), Basic-leucine zipper (bZIP) transcription factor family protein: ChIP-seq (seedling)
- AT5G11330, FAD/NAD(P)-binding oxidoreductase family protein: ChIP-seq (seedling)
- AT5G11360, Interleukin-1 receptor-associated kinase 4 protein: ChIP-seq (seedling)
- PPD5 (AT5G11450), PsbP domain protein (Mog1/PsbP/DUF1795-like photosystem II reaction center PsbP family protein): ChIP-seq (seedling)
- AT5G12150, Rho GTPase activation protein (RhoGAP) with PH domain-containing protein: ChIP-seq (seedling)
- AT5G13225, ncRNA: ChIP-seq (seedling)
- AT5G13230, Tetratricopeptide repeat (TPR)-like superfamily protein: ChIP-seq (seedling)
- CYL1 (AT5G13690), alpha-N-acetylglucosaminidase family / NAGLU family: ChIP-seq (seedling)
- PHT3;1 (AT5G14040), phosphate transporter 3;1: ChIP-seq (seedling)
- AT5G14770, PPR repeat protein: ChIP-seq (seedling)
- CNGC18 (AT5G14870), cyclic nucleotide-gated channel 18: ChIP-seq (seedling)
- AT5G17250, Alkaline-phosphatase-like family protein: ChIP-seq (seedling)
- AT5G17570, TatD related DNase: ChIP-seq (seedling)
- Cpn60alpha2 (AT5G18820), TCP-1/cpn60 chaperonin family protein: ChIP-seq (seedling)
- AT5G21070, Fe(3+) dicitrate transport system permease: ChIP-seq (seedling)
- AT5G21280, hydroxyproline-rich glycoprotein family protein: ChIP-seq (seedling)
- VAMP714 (AT5G22360), vesicle-associated membrane protein 714: ChIP-seq (seedling)
- AT5G22690, Disease resistance protein (TIR-NBS-LRR class) family: ChIP-seq (seedling)
- TGH (AT5G23080), SWAP (Suppressor-of-White-APricot)/surp domain-containing protein: ChIP-seq (seedling)
- AT5G24100, Leucine-rich repeat protein kinase family protein: ChIP-seq (seedling)
- SQP1 (AT5G24150), FAD/NAD(P)-binding oxidoreductase family protein: ChIP-seq (seedling)
- BGLU31 (AT5G24540), beta glucosidase 31: ChIP-seq (seedling)
- AT5G25230, Ribosomal protein S5/Elongation factor G/III/V family protein: ChIP-seq (seedling)
- AT5G25510, Protein phosphatase 2A regulatory B subunit family protein: ChIP-seq (seedling)
- AT5G25790, Tesmin/TSO1-like CXC domain-containing protein: ChIP-seq (seedling)
- AT5G26800, xaa-pro aminopeptidase P: ChIP-seq (seedling)
- CDC20.4 (AT5G26900), Transducin family protein / WD-40 repeat family protein: ChIP-seq (seedling)
- AT5G27110, Tetratricopeptide repeat (TPR)-like superfamily protein: ChIP-seq (seedling)
- PNC2 (AT5G27520), peroxisomal adenine nucleotide carrier 2: ChIP-seq (seedling)
- AT5G27920, F-box family protein: ChIP-seq (seedling)
- BIP1 (AT5G28540), heat shock protein 70 (Hsp 70) family protein: ChIP-seq (seedling)
- AT5G37010, rho GTPase-activating protein: ChIP-seq (seedling)
- CIP4 (AT5G37190), COP1-interacting protein 4: ChIP-seq (seedling)
- UBQ9 (AT5G37640), ubiquitin 9: ChIP-seq (seedling)
- AT5G37870, Protein with RING/U-box and TRAF-like domain: ChIP-seq (seedling)
- AT5G38386, F-box/RNI-like superfamily protein: ChIP-seq (seedling)
- AT5G38390, F-box/RNI-like superfamily protein: ChIP-seq (seedling)
- RBCS2B (AT5G38420), Ribulose bisphosphate carboxylase (small chain) family protein: ChIP-seq (seedling)
- RBCS1B (AT5G38430), Ribulose bisphosphate carboxylase (small chain) family protein: ChIP-seq (seedling)
- AT5G38570, F-box/RNI-like superfamily protein: ChIP-seq (seedling)
- AT5G38990, Malectin/receptor-like protein kinase family protein: ChIP-seq (seedling)
- SGR4 (AT5G39510), Vesicle transport v-SNARE family protein: ChIP-seq (seedling)
- AT5G41050, Pollen Ole e 1 allergen and extensin family protein: ChIP-seq (seedling)
- AT5G41870, Pectin lyase-like superfamily protein: ChIP-seq (seedling)
- AT5G42325, Transcription factor IIS protein: ChIP-seq (seedling)
- AT5G42410, SAUR-like auxin-responsive protein family: ChIP-seq (seedling)
- AT5G42670, Agenet domain-containing protein: ChIP-seq (seedling)
- CYCA3;1 (AT5G43080), Cyclin A3;1: ChIP-seq (seedling)
- c-NAD-MDH2 (AT5G43330), Lactate/malate dehydrogenase family protein: ChIP-seq (seedling)
- AT5G43440, 2-oxoglutarate (2OG) and Fe(II)-dependent oxygenase superfamily protein: ChIP-seq (seedling)
- AT5G43640, Ribosomal protein S19 family protein: ChIP-seq (seedling)
- AT5G43820, Pentatricopeptide repeat (PPR) superfamily protein: ChIP-seq (seedling)
- TRM21 (AT5G43880), methyl-coenzyme M reductase II subunit gamma, putative (DUF3741): ChIP-seq (seedling)
- AT5G44230, Pentatricopeptide repeat (PPR) superfamily protein: ChIP-seq (seedling)
- AT5G44490, FBD, F-box, Skp2-like and Leucine Rich Repeat domains containing protein: ChIP-seq (seedling)
- AT5G44730, Haloacid dehalogenase-like hydrolase (HAD) superfamily protein: ChIP-seq (seedling)
- AT5G44850, Protein with RNI-like/FBD-like domain: ChIP-seq (seedling)
- AT5G45469, uncharacterized protein: ChIP-seq (seedling)
- AT5G45790, Ubiquitin carboxyl-terminal hydrolase family protein: ChIP-seq (seedling)
- AT5G46100, Pentatricopeptide repeat (PPR) superfamily protein: ChIP-seq (seedling)
- AT5G47160, YDG/SRA domain-containing protein: ChIP-seq (seedling)
- AtSPO22 (AT5G48390), Tetratricopeptide repeat (TPR)-like superfamily protein: ChIP-seq (seedling)
- AT5G49420, MADS-box transcription factor family protein: ChIP-seq (seedling)
- WRKY48 (AT5G49520), WRKY DNA-binding protein 48: ChIP-seq (seedling)
- FRO6 (AT5G49730), ferric reduction oxidase 6: ChIP-seq (seedling)
- AT5G50000, Protein kinase superfamily protein: ChIP-seq (seedling)
- EMB1006 (AT5G50280), Pentatricopeptide repeat (PPR) superfamily protein: ChIP-seq (seedling)
- AT5G50450, HCP-like superfamily protein with MYND-type zinc finger: ChIP-seq (seedling)
- AT5G51110, Transcriptional coactivator/pterin dehydratase: ChIP-seq (seedling)
- MOL1 (AT5G51350), Leucine-rich repeat transmembrane protein kinase family protein: ChIP-seq (seedling)
- PBS2 (AT5G51700), cysteine and histidine-rich domain-containing protein RAR1: ChIP-seq (seedling)
- AT5G52960, tRNA dimethylallyltransferase: ChIP-seq (seedling)
- PDV1 (AT5G53280), plastid division1: ChIP-seq (seedling)
- PSKR2 (AT5G53890), phytosylfokine-alpha receptor 2: ChIP-seq (seedling)
- AT5G53930, transcriptional regulator ATRX-like protein: ChIP-seq (seedling)
- AT5G54531: ChIP-seq (seedling)
- AT5G54550, hypothetical protein (DUF295): ChIP-seq (seedling)
- IAMT1 (AT5G55250), IAA carboxylmethyltransferase 1: ChIP-seq (seedling)
- AT5G55830, Concanavalin A-like lectin protein kinase family protein: ChIP-seq (seedling)
- AT5G56120, RNA polymerase II elongation factor: ChIP-seq (seedling)
- AT5G56700, FBD / Leucine Rich Repeat domains containing protein: ChIP-seq (seedling)
- BGAL4 (AT5G56870), beta-galactosidase 4: ChIP-seq (seedling)
- EMB1789 (AT5G56930), CCCH-type zinc finger family protein: ChIP-seq (seedling)
- LUT2 (AT5G57030), Lycopene beta/epsilon cyclase protein: ChIP-seq (seedling)
- AT5G57820, zinc ion binding protein: ChIP-seq (seedling)
- TTL (AT5G58220), transthyretin-like protein: ChIP-seq (seedling)
- NET4A (AT5G58320), Kinase interacting (KIP1-like) family protein: ChIP-seq (seedling)
- AT5G58410, HEAT/U-box domain-containing protein: ChIP-seq (seedling)
- ROC7 (AT5G58710), rotamase CYP 7: ChIP-seq (seedling)
- AT5G58950, Protein kinase superfamily protein: ChIP-seq (seedling)
- AT5G58990, 28S ribosomal S34 protein: ChIP-seq (seedling)
- AT5G59662, ncRNA: ChIP-seq (seedling)
- AT5G59690, Histone superfamily protein: ChIP-seq (seedling)
- AT5G59732, ncRNA: ChIP-seq (seedling)
- RIBA3 (AT5G59750), monofunctional riboflavin biosynthesis protein RIBA 3: ChIP-seq (seedling)
- AT5G59990, CCT motif family protein: ChIP-seq (seedling)
- AT5G60142, AP2/B3-like transcriptional factor family protein: ChIP-seq (seedling)
- AT5G60190, Cysteine proteinases superfamily protein: ChIP-seq (seedling)
- AT5G60570, Galactose oxidase/kelch repeat superfamily protein: ChIP-seq (seedling)
- AT5G60730, Anion-transporting ATPase: ChIP-seq (seedling)
- NAC100 (AT5G61430), NAC domain containing protein 100: ChIP-seq (seedling)
- GUT1 (AT5G61840), Exostosin family protein: ChIP-seq (seedling)
- AT5G62360, Plant invertase/pectin methylesterase inhibitor superfamily protein: ChIP-seq (seedling)
- FOLB2 (AT5G62980), Dihydroneopterin aldolase: ChIP-seq (seedling)
- AT5G63100, S-adenosyl-L-methionine-dependent methyltransferases superfamily protein: ChIP-seq (seedling)
- GAMMA CAL1 (AT5G63510), gamma carbonic anhydrase like 1: ChIP-seq (seedling)
- AT5G64320, Pentatricopeptide repeat (PPR) superfamily protein: ChIP-seq (seedling)
- RABA4a (AT5G65270), RAB GTPase homolog A4A: ChIP-seq (seedling)
- AGL78 (AT5G65330), AGAMOUS-like 78: ChIP-seq (seedling)
- AT5G65440, uncharacterized protein: ChIP-seq (seedling)
- AT5G65840, Thioredoxin superfamily protein: ChIP-seq (seedling)
- STR16 (AT5G66040), sulfurtransferase protein 16: ChIP-seq (seedling)
- AT5G66290, uncharacterized protein: ChIP-seq (seedling)
- AT5G66520, Tetratricopeptide repeat (TPR)-like superfamily protein: ChIP-seq (seedling)
- RKD3 (AT5G66990), RWP-RK domain-containing protein: ChIP-seq (seedling)
- RLK (AT5G67280), receptor-like kinase: ChIP-seq (seedling)
- AT5G22090, FAF-like protein (DUF3049): ChIP-seq (seedling), FunTFBS, motif, motif_CE, motif_DGF (seedling)
- AT1G29570, Zinc finger C-x8-C-x5-C-x3-H type family protein: ChIP-seq (seedling), motif
- PS1 (AT1G34355), forkhead-associated (FHA) domain-containing protein: ChIP-seq (seedling), motif
- PME5 (AT5G47500), Pectin lyase-like superfamily protein: ChIP-seq (seedling), motif
- AT1G06540, uncharacterized protein: ChIP-seq (seedling), motif, motif_CE, motif_DGF (seed coat)
- AT3G25727, non-LTR retrolelement reverse transcriptase: ChIP-seq (seedling), motif, motif_CE, motif_DGF (seedling)
- AT1G69910, Protein kinase superfamily protein: ChIP-seq (seedling), motif, motif_DGF (seedling)
- CYP714A2 (AT5G24900), cytochrome P450, family 714, subfamily A, polypeptide 2: ChIP-seq (seedling), motif, motif_DGF (seedling)

Regulon: TRB1 regulon
Regulator gene: AT1G49950, telomere repeat binding factor 1
